Gfra4+Ret
Organism: Mus musculus

Ligands in cell-cell communication lists:
1. Pspn (Persephin): listed by CellChatDB v2, LIANA mouse consensus; GDNF signalling; secreted signaling; PMID 11544105